Isotretinoin
Homo sapiens, Comparative Toxicogenomics Database, MeSH D015474

Isotretinoin results in decreased expression of mRNA:
- AACS, ABHD5, ACAA1, ACAA2, ACACA, ACAD8, ACADM, ACADVL, ACAT2, ACLY, ACO1, ACOT13, ACOT2, ACOX2, ACP6, ACSBG1, ACSL3, ACSL5, ACY1, ADGRG2, ADTRP, AGA, AGPAT3, AGR2, AHSP, AIFM1, AKR1A1, ALAS1, ALCAM, ALDH3B2, ALG13, ALOX15B, AMACR, ANKHD1, ANO10, AP3S2, APOC1, APOOL, ARF1P1, ARG2, ATG4A, ATP5F1C, ATP5MC3, ATP5MF, ATP5MJ, ATP6V0B, ATP6V0C, ATP6V1D, BBLN, BCAP29, BCAP31, BCAT2, BCKDHB, BDH1, BEAN1, BLVRB, BPY2, BRAF, BSG, BTD, CALML3, CCDC86, CDA, CDK5, CDK5RAP1, CDKN1A, CEACAM1, CERS4, CFAP45, CHI3L1, CHI3L2, CHP1, NDUFAF1, CIDEA, CKMT1, CLCN3, CLPX, CLSTN3, CNDP2, COX5A, COX5B, COX6A1, COX7A2, COX7B, COX7BP1, CPD, CPT2, CRAT, CRIPT, CSTB, CTH, CTTN, CUX2, CYB5A, CYP4F2, CYP4F3, CYP4F8, CYP51A1, CYP51A1P2, DBI, DBT, DCXR, DDC, DDO, DDT, DESI1, DHCR24, DHCR7, DHFR, DHRS11, DHRS7B, DHRS9, DIRAS3, DLD, DNAJA3, DNAJC15, DNAJC3, DNASE1L2, DOP1B, DP1, DPP3, DRP2, DSC2, DUSP4, E2F8, EBP, ECH1, ECHDC1, ECI1, EGR3, EI24, EIF2B3, EIF4E, ELL2, ELOVL1, ELOVL4, ELOVL5, ERCC1, ERG28, ETFDH, ETNK1, EXOC7, FA2H, FABP6, FABP7, FADS1, FADS2, FAM3C, FAR2, FBP1 (PMID 20436886)
- FBP2, FBXO9, FDFT1, FDPS, FH, FOSB, FZD5, G6PD, GABRA4, GAGE5, GAL, GATD3, GBE1, GCLM, GCSH, GDAP1L1, GGCX, GGPS1, GHITM, GINS1, GK, GK6P, GLDC, GLRX2, GLRX5, GNG4, GNPAT, GPR143, GPX3, GRPEL1, GSTZ1, H1-2, H2AC11, H2AC25, H2AC8, H2AX, H2BC12, H2BC12L, H2BC21, H2BC4, H2BC5, H2BC6, H2BC9, HADH, HAO2, HCN3, HGD, HIBCH, HILPDA, HLCS, HMGCR, HMGCS1, HSD17B12, HSD17B7, HSD3B1, HSP90B1, HSPA9, HSPD1, HUS1, IDH1, IDI1, IDI2-AS1, IER3, IFRD1, IFT20, IL13RA1, IL1B, IL1R2, INPP4B, INSIG1, ISCA1, ISOC1, KCNJ15, KCNK1, KLHDC4, KRAS, KRT16, LACTB2, LAGE3, LARP4, LDLR, LPCAT3, LPIN1, MAFF, MBOAT2, MC5R, MCAT, MCCC1, MCCC2, MCFD2, MCTS1, MCUR1, MDH1, ME1, MECR, MED8, MFAP3L, MLANA, MOCOS, MOSPD1, MPC1, MPC2, MRPL33, MRPS16, MRPS18A, MRPS33, MRS2, MSMO1, MSRB1, MTCH2, MTO1, MTX1, MUC1, MVD, MVK, MYCBP, MYL4, MYOD1, NADK, NAMPT, NBN, NDUFA3, NDUFB3, NDUFC2, NDUFS1, NDUFS3, NDUFS7, NDUFS8, NDUFV2, NIT2, NOP16, NPC1, NPL, NQO2, NSDHL, NTAN1, NUDT21, NUDT4, NUS1P3, OAS1, ODR4, OLAH, OR7E12P, ORMDL2, OTUB2, TMED3, PAFAH2, PANK3, PAQR3, PAWR (PMID 20436886)
- PCCB, PCTP, PDE6A, PDHA1, PDHB, PDHX, PDXK, PDZK1, PECR, PEX11A, PEX13, PEX16, PEX19, PEX3, PEX7, PGD, PGM1, PGRMC1, PHLDA2, PIK3C2G, PIR, PKLR, PLA2G7, PLIN2, PMEL, PMPCB, PMVK, PNPLA3, PON3, POPDC2, PPIF, PPM1B, PRDX2, PREPL, PRSS8, PSMA1, PSMA3, PSMA4, PSMA5, PSMA7, PSMB5, PTRH2, PTS, PXMP2, PXMP4, RAB27A, RAB38, RAB5IF, RASAL1, RBKS, RBM47, RC3H2, RDH11, RETREG1, RFK, RIOX2, RMDN1, RND3, RNF128, RO60, RORA, RPP40, RTCA, ACSM3, SAMM50, SAR1B, SC5D, SCAMP1, SDF2L1, SDHC, SEPTIN11, SGK2, SHMT1, SKIC8, SLC11A2, SLC15A1, SLC16A7, SLC25A11, SLC25A15, SLC25A16, SLC25A17, SLC26A3, SLC27A2, SLC30A1, SLC30A10, SLC31A1, SLC35A2, SLC35B1, SLC39A8, SLC46A3, SLC50A1, SLC5A6, SLC67A1, SLC7A5, SLCO4C1, SNX13, SOAT1, SOD2, SORBS1, SORD, SORT1, SPCS3, SRD5A1, SRPX2, ST6GALNAC4, STAMBP, STAP2, SUCLG1, SYN2, SYNGR1, TAGLN3, TALDO1, TCTA, TECR, TENT5C, TFDP2, TFF2, TFRC, TIMM13, TIMM23, TKT, TM7SF2, TMBIM6, TMED5, TMEM164, TMEM208, TMEM254, TMEM33, TMEM41B, TMEM53, TMEM97, TMPRSS11E, TOMM70, TPD52L1, TSPAN6, TST, UBE2A, UBE2K, UBE2S, UBE2W, UBIAD1, UGT2A1, UGT2B28, RIDA, ULK4, UNC5B, UNG, UPB1, UQCRC1, UQCRC2 (PMID 20436886)
- UQCRQ, USP2, USP3, VMP1, WASL, YARS2, ZBTB16, ZNF117, ZNF165, ZNF254, ZNF43, ZNF430, ZNF675, ZNF91 (PMID 20436886)
- AIP, CBX3, CDKN1C, CKB, COL17A1, COL6A1, COL8A2, CXCL1, CYP27A1, CYP3A7, CYP4A11, DSC1, DUSP11, EGFR, EIF4EBP2, FABP5, FASN, FASTK, FGF1, FKBP8, FLG, GBA1, GRB7, GSTM1, HSD11B1, IL10RA, IL24, KRT1, KRT10, KRT14, KRT17, KRT5, KRT6A, KRT75, LAMA2, LAMA3, MFAP2, MMP10, NEFL, ODC1, PTGS1, PTGS2, RHOA, RHOB, RNF5, S100A1, SERPINB2, SERPINB8, SERPINB9, SLC16A1, SOCS1, TGM1, THBS1, UVRAG, VEGFC (PMID 15982314)
- ALDH1A2, EYA1, FOXC2, MEOX1, MESP2, TCF15, UNCX, WNT5A (PMID 31711903)
- CCL5, CXCL10 (PMID 15972972)
- SPRR3, STIP1 (PMID 18769122)
- HGF (PMID 11223164)
- IL6 (PMID 17033190)
- MYCN (PMID 17486130)

Isotretinoin results in increased expression of mRNA:
- A2M, ADA2, ADGRA2, ADGRE5, ADRA2A, AKAP11, ANK2, AP2B1, ARHGDIB, ARHGEF6, ASAP3, ATP2B4, BASP1, BEND5, BGN, BMERB1, BTBD3, BTN3A3, C1orf21, C1R, C1S, C3, CALD1, CAVIN1, CD2, CD34, CD37, CD3D, CD247, CD52, CD81, CDC14B, CELF2, CHST6, COCH, COL14A1, COL4A2, COL5A1, COL5A2, COL6A1, COL6A2, COL6A3, CRTC3, CSF1R, CST3, CXCL12, DBN1, DENND5A, DIXDC1, DLG5, DNM1, DPYSL2, EFEMP2, FAM149A, FBLN1, FBXL7, FEZ2, FGFR1, FGFR3, FKBP10, FLNA, FLT3LG, FN1, FOXD1, FUT8, HCLS1, HIP1, HLA-DPA1, HLA-DPB1, HLA-DQB1, HLA-DQB2, HLA-E, HLA-F, HLA-G, HTRA1, ICAM2, IFI35, IFITM1, IGFBP4, IGFBP5, ISLR, ITGAV, ITGB2, JAK1, KANK2, KCTD12, LAMA2, LAMC1, LAPTM5, LCK, LCP2, LHFPL6, LIMCH1, LIPC, LMO2, LOXL2, LTBP1, LYN, MAN1A1, MAP4, MEF2C, MFAP2, MFAP4, MMP2, MMP23B, MRTFB, MSMB, IL32, NR2F1, NTRK2, PCOLCE, PDGFRB, PHGDH, PKP1, PLCL2, PLPP3, PLTP, POLR2M, PPP1R16B, PROS1, PTGDS, PTPRB, PTPRC, PTPRG, PTPRM, QKI, RAC2, RASSF2, RBPMS, RHOBTB3, RNASET2, RNF38, ROR1, RTN1, S100A4, SAMSN1, SELPLG, SERHL2, SERPING1, SHC1P1, SIRPA, SLA, SLC39A14, SLIT3, SMYD3, SNED1, SPRED2, SUSD5, TBC1D1, TBL1XR1 (PMID 20436886)
- TGFBR2, THBS4, TIMP3, TNN, TNXB, TOB2, TPSB2, TRAF3IP3, TRBC1, VCAN, VOPP1, WIF1, ZNF532 (PMID 20436886)
- DUSP10, EMP1, FAM3C, G6PD, GDF15, GDF2, GLUL, HBEGF, IGF1, IL1B, ITGA4, KRT15, KRT19, KRT7, LAMC3, LCN2, NEDD9, PIR, PLAT, S100A7, S100A8, S100A9, SERPINA3, SOCS2, SPRR1B, SULT2A1, TACSTD2, TGFB1I1 (PMID 15982314)
- BHLHE40, CDH5, CEL, DHRS3, FYB1, GCNT3, IGFBP3, SCNN1A, SPP1, TJP3, TNFSF10, TRIM22, TRIM31, TXK (PMID 18769122)
- CRABP2, CYP26B1, RARB (PMID 17486130)
- NEUROG2, OLIG3, PAX6 (PMID 31711903)
- BCL2, BCL2L1 (PMID 21159604)
- CYP26A1 (PMID 16194896)
- GPX2 (PMID 15623509)
- RARA (PMID 9262057)
- RARRES1 (PMID 16575387)
- SHH (PMID 26096596)
- TAGLN (PMID 17237267)
- VEGFA (PMID 16386082)

Isotretinoin results in increased expression of protein:
- DLST, DNASE1, KRT19, KRT7, LMNB1, LRAT (PMID 15982314)
- BAX, CASP3 (PMID 16109544)
- BCL2, BCL2L1 (PMID 21159604)
- CD38 (PMID 16275619)
- CDKN1A (PMID 16575387)
- CKM (PMID 9747221)

Isotretinoin results in decreased expression of protein:
- BCL2L1, BIRC5 (PMID 16135400)
- KRT14, KRT17 (PMID 15982314)
- MMP13, MMP9 (PMID 16185265)
- BCL2 (PMID 16109544)
- CCND1 (PMID 16575387)

Isotretinoin results in increased activity of protein:
- CYP3A4 (PMID 16632523)
- NR1I2 (PMID 25455453)
- RXRA (PMID 21543282)

Isotretinoin results in increased expression of:
- BAX, CASP3 (PMID 16909596)

Isotretinoin results in increased cleavage of protein:
- CASP3, CASP8 (PMID 16135400)

Isotretinoin results in decreased expression of:
- BCL2 (PMID 16909596)

Isotretinoin results in increased phosphorylation of protein:
- CREB1 (PMID 16280361)

Isotretinoin results in decreased secretion of protein:
- HGF (PMID 11223164)

Isotretinoin results in decreased localization of protein:
- SOX17 (PMID 24154490)

Interactions in context:
- [Vorinostat co-treated with Isotretinoin] results in increased expression of ABCB1 mRNA (PMID 18769122)
- APOE gene polymorphism affects the susceptibility to Isotretinoin (PMID 12622636)
- Isotretinoin inhibits the reaction [Calcitriol results in increased expression of AREG mRNA] (PMID 11237771)
- [Vorinostat co-treated with Isotretinoin] results in increased expression of ARTN mRNA (PMID 18769122)
- [Vorinostat co-treated with Isotretinoin] results in decreased expression of ATF5 mRNA (PMID 18769122)
- Isotretinoin inhibits the reaction [TNF protein results in increased expression of CCL5 mRNA] (PMID 15972972)
- Isotretinoin inhibits the reaction [TNF protein results in increased secretion of CCL5 protein] (PMID 15972972)
- [Dacarbazine co-treated with Isotretinoin] affects the reaction [IFNA2 protein results in increased expression of CD69 protein] (PMID 17973783)
- [LAQ824 co-treated with Isotretinoin] results in increased expression of CDKN1A mRNA (PMID 17237267)
- [LAQ824 co-treated with Isotretinoin] results in increased expression of CDKN1A protein (PMID 17237267)
- [Vorinostat co-treated with Isotretinoin] results in increased expression of CEACAM5 mRNA (PMID 18769122)
- R116010 promotes the reaction [Isotretinoin results in increased expression of CRABP2 mRNA] (PMID 17486130)
- R116010 promotes the reaction [Isotretinoin results in increased expression of CYP26B1 mRNA] (PMID 17486130)
- Isotretinoin promotes the reaction [[RXRA protein binds to NR1I2 protein] which results in increased expression of CYP3A4 mRNA] (PMID 16632523)
- [Isotretinoin results in increased activity of NR1I2 protein] which results in increased expression of CYP3A4 mRNA (PMID 25455453)
- [Vorinostat co-treated with Isotretinoin] results in increased expression of DHRS9 mRNA (PMID 18769122)
- [Vorinostat co-treated with Isotretinoin] results in increased expression of GATA3 mRNA (PMID 18769122)
- Ethacrynic Acid inhibits the reaction [GSTP1 protein affects the metabolism of Isotretinoin] (PMID 9806904)
- GSTP1 protein affects the metabolism of Isotretinoin (PMID 9806904)
- S-decylglutathione inhibits the reaction [GSTP1 protein affects the metabolism of Isotretinoin] (PMID 9806904)
- [Vorinostat co-treated with Isotretinoin] results in increased expression of IL1B mRNA (PMID 18769122)
- Isotretinoin promotes the reaction [Dacarbazine results in increased expression of IRF1 mRNA] (PMID 17973783)
- Isotretinoin inhibits the reaction [Arachidonic Acid results in increased expression of MMP13 mRNA] (PMID 16185265)
- Isotretinoin inhibits the reaction [Arachidonic Acid results in increased secretion of MMP13 protein] (PMID 16185265)
- Isotretinoin inhibits the reaction [Arachidonic Acid results in increased expression of MMP2 mRNA] (PMID 16185265)
- Isotretinoin inhibits the reaction [Arachidonic Acid results in increased secretion of MMP2 protein] (PMID 16185265)
- Isotretinoin inhibits the reaction [Arachidonic Acid results in increased expression of MMP9 mRNA] (PMID 16185265)
- Isotretinoin inhibits the reaction [Arachidonic Acid results in increased secretion of MMP9 protein] (PMID 16185265)
- R116010 promotes the reaction [Isotretinoin results in decreased expression of MYCN mRNA] (PMID 17486130)
- Isotretinoin inhibits the reaction [Chenodeoxycholic Acid results in increased activity of NR1H4 protein] (PMID 25257666)
- Isotretinoin inhibits the reaction [pregna-4,17-diene-3,16-dione results in decreased activity of NR1H4 protein] (PMID 25257666)
- [Vorinostat co-treated with Isotretinoin] results in increased expression of PCDH1 mRNA (PMID 18769122)
- [Vorinostat co-treated with Isotretinoin] results in increased expression of PHLDA1 mRNA (PMID 18769122)
- [LAQ824 co-treated with Isotretinoin] results in increased acetylation of RARB promoter (PMID 17237267)
- [LAQ824 co-treated with Isotretinoin] results in increased expression of RARB mRNA (PMID 17237267)
- R116010 promotes the reaction [Isotretinoin results in increased expression of RARB mRNA] (PMID 17486130)
- AGN 193109 inhibits the reaction [Isotretinoin results in increased expression of RARRES1 mRNA] (PMID 16575387)
- [LAQ824 co-treated with Isotretinoin] results in increased expression of TAGLN mRNA (PMID 17237267)
- [Vorinostat co-treated with Isotretinoin] results in increased expression of TXK mRNA (PMID 18769122)

Effects on cell and tissue processes:
- Acetylcysteine inhibits the reaction [Isotretinoin promotes the reaction [LAQ824 results in increased apoptotic process]], in Skin, Cell Line, Tumor (PMID 17237267)
- Buthionine Sulfoximine promotes the reaction [Isotretinoin results in increased apoptotic process], in Cell Line, T-Lymphocytes (PMID 9354458)
- [Isotretinoin co-treated with LAQ824] results in increased apoptotic process (PMID 17237267)
- Isotretinoin promotes the reaction [LAQ824 results in increased apoptotic process], in Skin, Cell Line, Tumor (PMID 17237267)
- Isotretinoin results in increased apoptotic process, in Cells, Cultured, Leukocytes, Mononuclear (PMID 9354458)
- Isotretinoin results in increased apoptotic process, in Cell Line, T-Lymphocytes (PMID 9354458)
- Isotretinoin results in increased apoptotic process, in Sebaceous Glands (PMID 16575387)
- Isotretinoin results in decreased cell cycle, in Sebaceous Glands (PMID 16575387)
- Isotretinoin promotes the reaction [LAQ824 results in decreased cell population proliferation], in Skin, Cell Line, Tumor (PMID 17237267)
- Isotretinoin results in decreased cell population proliferation, in Cells, Cultured, Leukocytes, Mononuclear (PMID 9354458)
- Isotretinoin results in decreased cell population proliferation, in Kidney, Tumor Cells, Cultured (PMID 18769122)
- Isotretinoin results in decreased cell population proliferation, in T-Lymphocytes (PMID 8439447)
- Isotretinoin results in decreased L-cystine transport, in Induced Pluripotent Stem Cells, Cells, Cultured (PMID 28746836)
- [Isotretinoin results in decreased L-cystine transport] which results in decreased import of Cystine, in Induced Pluripotent Stem Cells, Cells, Cultured (PMID 28746836)
- [[Isotretinoin results in decreased L-cystine transport] which results in decreased import of Cystine] which results in increased abundance of Cystine, in Induced Pluripotent Stem Cells, Extracellular Fluid (PMID 28746836)
- Ro 41-5253 inhibits the reaction [Isotretinoin results in decreased L-cystine transport], in Induced Pluripotent Stem Cells, Cells, Cultured (PMID 28746836)
- Ro 41-5253 inhibits the reaction [[Isotretinoin results in decreased L-cystine transport] which results in decreased import of Cystine], in Induced Pluripotent Stem Cells, Cells, Cultured (PMID 28746836)
- Ro 41-5253 inhibits the reaction [[[Isotretinoin results in decreased L-cystine transport] which results in decreased import of Cystine] which results in increased abundance of Cystine], in Induced Pluripotent Stem Cells, Extracellular Fluid (PMID 28746836)
- Isotretinoin results in decreased ornithine catabolic process, in Induced Pluripotent Stem Cells, Cells, Cultured (PMID 28746836)
- Isotretinoin results in increased positive regulation of cell death, in HEK293 Cells (PMID 25257666)
- Isotretinoin results in decreased positive regulation of protein import into nucleus, in Pluripotent Stem Cells, Cells, Cultured (PMID 24154490)
- Isotretinoin results in decreased regulation of organ growth, in Sebaceous Glands (PMID 20436886)
- Buthionine Sulfoximine promotes the reaction [Isotretinoin results in increased response to oxidative stress], in Cell Line, T-Lymphocytes (PMID 9354458)
- Isotretinoin promotes the reaction [LAQ824 results in increased response to oxidative stress], in Skin, Cell Line, Tumor (PMID 17237267)
- Isotretinoin results in increased response to oxidative stress, in Cell Line, T-Lymphocytes (PMID 9354458)
